A KEGG ortholog group

Pathways
* Peptidoglycan biosynthesis (map00550)
* Metabolic pathways (map01100)
* beta-Lactam resistance (map01501)

Functional classification
* KEGG Orthology (KO) > Brite Hierarchies > Protein families: metabolism > Peptidoglycan biosynthesis and degradation proteins
* Peptidoglycan biosynthesis and degradation proteins > Peptidoglycan biosynthesis and degradation > DD-Transpeptidase (Class B PBP)

Name of this ortholog: penicillin-binding protein 2X
KEGG ortholog K12556
Symbol: pbp2X

Cross-references
* COG: COG0768
* GO: 0008658

References
* Sibold C et al. Mosaic pbpX genes of major clones of penicillin-resistant Streptococcus pneumoniae have evolved from pbpX genes of a penicillin-sensitive Streptococcus oralis. Mol Microbiol 12:1013-23 (1994) PMID:7934893
